Pcdhb16 (MGI:MGI:2136752)
GO-CAM causal activity model. Organism: Mus musculus.

Other statements:
- Pcdhb16 (located in photoreceptor connecting cilium) [PMID 18279309]
- Pcdhb16 (located in photoreceptor disc membrane) [PMID 18279309]
- Pcdhb16 (located in postsynaptic membrane (part of OFF-bipolar cell)) [PMID 18279309]
- Pcdhb16 (located in postsynaptic membrane (part of retina horizontal cell)) [PMID 18279309]
- Pcdhb16 (located in postsynaptic membrane (part of retina inner plexiform layer; part of amacrine cell)) [PMID 18279309]
- Pcdhb16 (located in postsynaptic membrane (part of retina outer plexiform layer)) [PMID 18279309]
- Pcdhb16 (located in synapse (part of retina inner plexiform layer)) [PMID 18279309]